2,3',4,4',5-pentachlorobiphenyl
Gallus gallus, Comparative Toxicogenomics Database, MeSH C070055

2,3',4,4',5-pentachlorobiphenyl results in increased expression of mRNA:
- CYP1A1, CYP1A5 (PMID 20682327)
